MNXR154431: reaction in the MetaNetX namespace

Reaction: 1000 1-acyl-sn-glycerol 3-phosphate + 41 Beta hydroxy dodecanoic acid + 15 Decanoyl acyl carrier protein + 48 Dodecanoyl-[acp] + 17 Heptadecanoyl-ACP + 16 Heptadecenoyl-ACP + 192 Hexadecenoyl-ACP + 8 Octanoyl acyl carrier protein + 375 Octadecenoyl-ACP + 3 Pentadecanoyl-ACP + 3 Tetradecanoyl-ACP + 281 Hexanoyl acyl carrier protein = 958 1,2-dihexadecanoyl-sn-glycero-3-phosphate + 958 acyl carrier protein
Not balanced or not checked.
Compounds:
- 1-acyl-sn-glycerol 3-phosphate (MNXM1092527; biggM:aglp)
- Beta hydroxy dodecanoic acid (MNXM1092603; biggM:bhdodec)
- Decanoyl acyl carrier protein (MNXM1092835; biggM:decacp)
- Dodecanoyl-[acp] (MNXM1092908; biggM:dodecacp)
- Heptadecanoyl-ACP (MNXM1093150; biggM:hepacp)
- Heptadecenoyl-ACP (MNXM1093153; biggM:hepeacp)
- Hexadecenoyl-ACP (MNXM1093162; biggM:hexeacp)
- Octanoyl acyl carrier protein (MNXM1093477; biggM:octacp)
- Octadecenoyl-ACP (MNXM1093482; biggM:octeacp)
- Pentadecanoyl-ACP (MNXM1093930; biggM:penacp)
- Tetradecanoyl-ACP (MNXM1094278; biggM:tetacp)
- Hexanoyl acyl carrier protein (MNXM742037; biggM:hexacp), C17H31N2O8PS*, charge -1, SMILES [*]OP(=O)([O-])OCC(C)(C)C(O)C(=O)NCCC(=O)NCCSC(=O)CCCCC
- 1,2-dihexadecanoyl-sn-glycero-3-phosphate (MNXM731668; chebi:72859), C35H67O8P, charge -2, SMILES CCCCCCCCCCCCCCCC(=O)OC[C@H](COP(=O)([O-])[O-])OC(=O)CCCCCCCCCCCCCCC
- acyl carrier protein (named as in the source reaction)

The same reaction in each source database:
- BiGG AGLPACTF: 0.958 Acyl carrier protein + 0.958 1,2-dihexadecanoyl-sn-glycerol 3-phosphate = 0.015 Decanoyl acyl carrier protein + 0.281 Hexanoyl acyl carrier protein + 0.008 Octanoyl acyl carrier protein + 0.048 Dodecanoyl-[acp] + 0.003 Tetradecanoyl-ACP + 0.003 Pentadecanoyl-ACP + 0.192 Hexadecenoyl-ACP + 0.017 Heptadecanoyl-ACP + 0.016 Heptadecenoyl-ACP + 0.375 Octadecenoyl-ACP + 0.041 Beta hydroxy dodecanoic acid + 1-acyl-sn-glycerol 3-phosphate
